Possible Homo sapiens genes, matched automatically to the figure's text: CXCL8, ICAM1, NLRP3, STAT3, CCL2, CXCL10, TAM

Caption: Schematic illustration of the diverse mechanisms through which anti-diabetic pharmacotherapy may affect tumor microenvironment dynamics. Metformin promotes the conversion of TAMs into an M1 phenotype, thereby enhancing anti-proliferative activity and inhibiting angiogenic processes. Pioglitazone modifies immune responses through the targeting of the IL-6/STAT3 signaling pathway, leading to increased activation of TILs, which are essential for recognizing and attacking tumor cells in the presence of mature dendritic cells. Additionally, canagliflozin reduces the release of the inflammatory chemokines CXCL8 and CCL2, which may limit the recruitment of immune cells while simultaneously increasing the chemokine CXCL10, ultimately inhibiting tumor angiogenesis. Conversely, DPP-4 inhibitors may promote metastatic processes by activating the ROS-mediated Nrf2/HO-1/NF-κB/NLRP3 signaling axis, resulting in elevated production of inflammatory cytokines, adhesion molecules, and angiogenic factors, including IL-6, ICAM-1, and VEGF [29,83,88,124]. Abbreviations: CANA: Canagliflozin; CCL2: C-C motif chemokine ligand 2; CXCL8: C-X-C motif chemokine ligand 8; CXCL10: C-X-C motif chemokine ligand 10; DCs: Dendritic cells; DPP-4: Dipeptidyl peptidase-4; HO-1: Heme oxygenase-1; ICAM-1: Intercellular adhesion molecule 1; IL-6: Interleukin 6; M1 phenotype: Macrophage 1 phenotype; M2 phenotype: Macrophage 2 phenotype; MTF: Metformin; NLRP3: NOD-like receptor family pyrin domain containing 3; NF-κB: Nuclear factor kappa-light-chain-enhancer of activated B cells; Nrf2: Nuclear factor erythroid 2-related factor 2; PIO: Pioglitazone; ROS: Reactive oxygen species; SAXA: Saxagliptin; STAT3: Signal transducer and activator of transcription 3; TILs: Tumor-infiltrating lymphocytes; TAMs: Tumor-associated mac-rophages; VEGF: Vascular endothelial growth factor. Created with www.BioRender.com
Paper: Anti-Diabetic Therapies and Cancer: From Bench to Bedside. Dimitris Kounatidis, et al. Biomolecules. 2024 Nov;14(11). PMC11591849, F3
Pathway figure: The diverse mechanisms through which anti-diabetic pharmacotherapy may affect tumor microenvironment dynamics
